Ligand: pucolentimab
Type: antibody, approved drug

Targets:
programmed cell death 1 (CD279) [PDCD1] (antibody, binding, selective; pKd 10.1; human; PMID 32106752)
programmed cell death 1 (CD279) [PDCD1] (antibody, binding, selective; pEC50 10.2; human; PMID 32106752)